One subsystem of OptFlux repository model iOD907, a genome-scale metabolic model of Kluyveromyces lactis NRRL Y-1140: 18 reactions and 13 genes.

- C00154 Palmitoyl-CoA + C00065 L-Serine => C00010 CoA + C00011 CO2 + C02934 3-Dehydrosphinganine in the cytoplasmic. R01281 C3 (Palmitoyl-CoA+L-Serine=>3-Dehydrosphinganine+CoA+CO2) (EC 2.3.1.50), encoded by LCB2_KLLA0D02134g.
- C00005 NADPH + C00080 H+ + C02934 3-Dehydrosphinganine => C00006 NADP+ + C00836 Sphinganine in the cytoplasmic. R02978 C3 (3-Dehydrosphinganine+NADPH+H+=>Sphinganine+NADP+) (EC 1.1.1.102), encoded by TSC10_KLLA0F01749g.
- C00836 Sphinganine + C00002 ATP => C01120_Sphinganine 1-phosphate_C18H40NO5P + C00008 ADP in the cytoplasmic. R02976 C3 (ATP+Sphinganine=>ADP+Sphinganine1-phosphate) (EC 2.7.1.91), encoded by LCB4_KLULA_KLLA0F20504g.
- C01120_Sphinganine 1-phosphate_C18H40NO5P + C00001 H2O => C00836 Sphinganine + C00009 Orthophosphate in the cytoplasmic. R06520 C3 (Sphinganine1-phosphate+H2O=>Sphinganine+Orthophosphate) (EC 3.1.3.4), encoded by DPP1_KLULA_KLLA0C10835g or LPP1_KLULA_KLLA0C01760g or PAH1_KLULA_KLLA0D09867g.
- C00040 Acyl-CoA + C00836 Sphinganine => C00010 CoA + C12126 Dihydroceramide in the cytoplasmic. R06517 C3 (Acyl-CoA+Sphinganine=>CoA+Dihydroceramide) (EC 2.3.1.24), encoded by LAC1A_KLULA_KLLA0B13497g or LAC1B_KLULA_KLLA0E08141g.
- C00001 H2O + C12126 Dihydroceramide => C00162_Fatty acid_CHO2R + C00836 Sphinganine in the cytoplasmic. R06518 C3 (Dihydroceramide+H2O=>Fattyacid+Sphinganine) (EC 3.5.1.23), encoded by YDC1_KLULA_KLLA0E23981g.
- C00005 NADPH + C00836 Sphinganine + C00080 H+ + C00007 Oxygen => C12144 Phytosphingosine + C00001 H2O + C00006 NADP+ in the cytoplasmic. R06525 C3 (Sphinganine+NADPH+H++Oxygen=>Phytosphingosine+NADP++H2O), no gene assigned.
- C00001 H2O + C00195 N-Acylsphingosine => C00162_Fatty acid_CHO2R + C00319 Sphingosine in the cytoplasmic. R01494 C3 (N-Acylsphingosine+H2O=>Fattyacid+Sphingosine) (EC 3.5.1.23), encoded by YDC1_KLULA_KLLA0E23981g.
- C00319 Sphingosine + C00002 ATP => C06124_Sphingosine 1-phosphate_C18H38NO5P + C00008 ADP in the cytoplasmic. R01926 C3 (Sphingosine+ATP=>Sphingosine1-phosphate+ADP) (EC 2.7.1.91), encoded by LCB4_KLULA_KLLA0F20504g.
- C00001 H2O + C06124_Sphingosine 1-phosphate_C18H38NO5P => C00319 Sphingosine + C00009 Orthophosphate in the cytoplasmic. R06521 C3 (Sphingosine1-phosphate+H2O=>Sphingosine+Orthophosphate) (EC 3.1.3.4), encoded by DPP1_KLULA_KLLA0C10835g or LPP1_KLULA_KLLA0C01760g or PAH1_KLULA_KLLA0D09867g.
- C06124_Sphingosine 1-phosphate_C18H38NO5P => C00346_Ethanolamine phosphate_C2H8NO4P + C06123 Hexadecenal in the cytoplasmic. R06516 C3 (Sphingosine1-phosphate=>Ethanolaminephosphate+Hexadecenal) (EC 4.1.2.27), encoded by DPL1_KLULA_KLLA0C10505g.
- C00001 H2O + C12145 Phytoceramide => C12144 Phytosphingosine + C00162_Fatty acid_CHO2R in the cytoplasmic. R06528 C3 (Phytoceramide+H2O=>Fattyacid+Phytosphingosine) (EC 3.5.1.23), encoded by YDC1_KLULA_KLLA0E23981g.
- C00001 H2O + C02960_Ceramide 1-phosphate_C19H37NO6PR => C00195 N-Acylsphingosine + C00009 Orthophosphate in the cytoplasmic. R06522 C3 (Ceramide1-phosphate+H2O=>N-Acylsphingosine+Orthophosphate) (EC 3.1.3.4), encoded by DPP1_KLULA_KLLA0C10835g or LPP1_KLULA_KLLA0C01760g or PAH1_KLULA_KLLA0D09867g.
- C00195 N-Acylsphingosine + C00570 CDP-ethanolamine <=> C06062_Ceramide phosphoethanolamine_C21H42N2O6PR + C00055 CMP in the cytoplasmic. R01503 C3 (CDP-ethanolamine+N-Acylsphingosine<=>CMP+Ceramidephosphoethanolamine), no gene assigned.
- C00029 UDP-glucose + C00195 N-Acylsphingosine => C01190 beta-D-Glucosyl-(1<->1)-ceramide + C00015 UDP in the cytoplasmic. R01497 C3 (UDP-glucose+N-Acylsphingosine=>UDP+beta-D-Glucosyl-(1<->1)-ceramide) (EC 2.4.1.80), encoded by UGCG_KLULA_KLLA0E02641g.
- C00001 H2O + C06125 Sulfatide => C02686 Galactosylceramide + C00059 Sulfate in the cytoplasmic. R04856 C3 (Sulfatide+H2O=>Galactosylceramide+Sulfate) (EC 3.1.6.1, 3.1.6.8), encoded by ATSA_KLULA_KLLA0F03146g.
- C00001 H2O + C01290 beta-D-Galactosyl-(1->4)-beta-D-glucosyl-(1<->1)-ceramide => C00124 D-Galactose + C01190 beta-D-Glucosyl-(1<->1)-ceramide in the cytoplasmic. R03355 C3 (beta-D-Galactosyl-(1->4)-beta-D-glucosyl-(1<->1)-ceramide+H2O=>beta-D-Glucosyl-(1<->1)-ceramide+D-Galactose) (EC 3.2.1.23), encoded by LAC4_KLLA0B14883g.
- C00005 NADPH + C12126 Dihydroceramide + C00080 H+ + C00007 Oxygen => C12145 Phytoceramide + C00001 H2O + C00006 NADP+ in the cytoplasmic. R06526 C3 (Dihydroceramide+NADPH+H++Oxygen=>Phytoceramide+NADP++H2O), no gene assigned.

Genes: YDC1_KLULA_KLLA0E23981g, LCB4_KLULA_KLLA0F20504g, DPP1_KLULA_KLLA0C10835g, LPP1_KLULA_KLLA0C01760g, PAH1_KLULA_KLLA0D09867g, TSC10_KLLA0F01749g, ATSA_KLULA_KLLA0F03146g, LAC1A_KLULA_KLLA0B13497g, LAC1B_KLULA_KLLA0E08141g, LCB2_KLLA0D02134g, LAC4_KLLA0B14883g, UGCG_KLULA_KLLA0E02641g, DPL1_KLULA_KLLA0C10505g

Subsystem: Sphingolipid metabolism